Automatic matches of the figure's words to Homo sapiens gene names (unchecked): EBF1, SLC31A1, EBF2

Caption: The key components of ethylene signaling pathway. Gray and white circles depict negative and positive regulators of ethylene signaling, correspondingly. Position frequency matrix for Arabidopsis EIN3 binding motif () was retrieved from CIS-BP database () and visualized using Tomtom tool (http://meme-suite.org/tools/tomtom; ). The model is based on the findings reported previously (; ). The explanations are in the text. EBS, EIN3 binding site.
Paper: Shaping Ethylene Response: The Role of EIN3/EIL1 Transcription Factors. Vladislav A. Dolgikh, et al. Front Plant Sci. 2019;10:1030. PMC6718143, F1
Pathway figure: The key components of ethylene signaling pathway
